Ornithine aspartate
KEGG drug D08303
Also called: Hepa-Merz (TN)

Properties:
Formula: C4H7NO4. C5H12N2O2
Exact mass: 265.1274
Mol weight: 265.26
Component: Ornithine, L-Aspartic acid

Efficacy:
Hepatoprotectant

Cross-references:
CAS: 3230-94-2
PubChem: 96024990
LigandBox: D08303
